Curated chemical-gene interactions, Comparative Toxicogenomics Database
Organism: Xenopus laevis

The compound results in increased expression of mRNA:
- VTGA2.L (PMID 23026265)

Interactions in context:
- Tamoxifen inhibits the reaction [the compound results in increased expression of VTGA2.L mRNA] (PMID 23026265)

Compound: 1-(3-trifluoromethylphenyl)piperazine (MeSH C018406)
